isobutyl nitrite
Mus musculus, Comparative Toxicogenomics Database, MeSH C018086

Isobutyl nitrite results in increased expression of mRNA:
- Fgf1, Fgf4, Hmox1, Hspa4, Pf4, Smad7, Vegfa, Vegfd (PMID 16288974)
